Organism: Rattus norvegicus
Source: PhosphoSitePlus regulatory sites

Modified sites with a known effect (1):
- S417 phosphorylation: LNRISMEsQM_____ | function: molecular association, regulation; intracellular localization; activity, inhibited | protein binding: PSD-95 (disrupted) | PMID 11988170

Protein: Kcnj16 (potassium inwardly-rectifying channel, subfamily J, member 16)
Protein type: Membrane protein, integral; Membrane protein, multi-pass
UniProt: P52191
